MNXR190738: 3'-Phospho-5'-adenylyl sulfate 3'-phosphohydrolase

Reaction: adenosine 5'-phosphosulfate (MNXM1103086) + phosphate (MNXM9) = 3'-phosphoadenylyl sulfate (MNXM1104555) + H2O (WATER)
Mass and charge balanced.
Compounds:
- adenosine 5'-phosphosulfate (MNXM1103086; chebi:58243), C10H12N5O10PS, charge -2, SMILES NC1=NC=NC2=C1N=CN2[C@@H]1O[C@H](COP(=O)([O-])OS(=O)(=O)[O-])[C@@H](O)[C@H]1O
- phosphate (MNXM9; chebi:43474), HO4P, charge -2, SMILES [H]OP(=O)([O-])[O-]
- 3'-phosphoadenylyl sulfate (MNXM1104555; chebi:58339), C10H11N5O13P2S, charge -4, SMILES NC1=NC=NC2=C1N=CN2[C@@H]1O[C@H](COP(=O)([O-])OS(=O)(=O)[O-])[C@@H](OP(=O)([O-])[O-])[C@H]1O
- H2O (WATER; mnx:WATER), H2O, charge 0, SMILES [H]O[H]
EC numbers: 3.1.3.7 (3'(2'),5'-bisphosphate nucleotidase)

The same reaction in each source database:
- BiGG BPNT2 (3'-Phospho-5'-adenylyl sulfate 3'-phosphohydrolase): Adenosine 5'-phosphosulfate + Phosphate = H2O H2O + 3'-Phosphoadenylyl sulfate
- BiGG BPNT2_h (3",5"-Bisphosphate nucleotidase (paps)): Adenosine 5'-phosphosulfate + Phosphate = H2O H2O + 3'-Phosphoadenylyl sulfate
- KEGG R00508 (3'-phospho-5'-adenylyl sulfate 3'-phosphohydrolase): 3'-Phosphoadenylyl sulfate + H2O <=> Adenylyl sulfate + Orthophosphate
- MetaCyc R163-RXN (PAPS 3'-phosphatase; 3'-phosphoadenosine 5'-phosphosulfate 3'-phosphatase): 3'-phosphoadenylyl-sulfate + H2O => adenosine 5'-phosphosulfate + phosphate
- Rhea 77639: 3'-phosphoadenylyl sulfate + H2O = adenosine 5'-phosphosulfate + phosphate
- SABIO-RK 937: H2O + 3'-Phosphoadenylyl sulfate = Phosphate + Adenylylsulfate
- ModelSEED rxn00360 (3'-Phospho-5'-adenylyl sulfate 3'-phosphohydrolase; 3'-Phospho-5'-adenylyl sulfate 3'(2')-phosphohydrolase; R00508): H2O + 3-phosphoadenylylsulfate = Phosphate + APS
- ModelSEED rxn33222 (3'-Phospho-5'-adenylyl sulfate 3'-phosphohydrolase; 3'-Phospho-5'-adenylyl sulfate 3'(2')-phosphohydrolase; rxn580_p): H2O + 3-phosphoadenylylsulfate = Phosphate + APS
- VMH BPNT2: Water + Phosphoadenosine phosphosulfate => hydrogenphosphate + 5-adenylyl sulfate(2-)
